# A-kinase anchor protein 2 (gene AKAP2, UniProt Q9Y2D5, HMDBP08107, locus 9q31.3); also called AKAP-2, AKAP-KL, PRKA2, Protein kinase A-anchoring protein 2

Organism: Homo sapiens
General function: Involved in enzyme binding
Specific function: Binds to regulatory subunit (RII) of protein kinase A. May be involved in establishing polarity in signaling systems or in integrating PKA-RII isoforms with downstream effectors to capture, amplify and focus diffuse, trans-cellular signals carried by cAMP
Domains: RII_binding_1 (PF10522)

## Associated metabolites
Cyclic AMP

## References
PMID 14702039, PMID 15489334, PMID 18669648, PMID 19690332, PMID 17081983, PMID 19413330, PMID 15164053, PMID 17974005, PMID 18220336, PMID 19007248, PMID 10231032, PMID 11478809